Pathway figure: Cutting-Edge Therapies and Novel Strategies for Acute Intermittent Porphyria: Step-by-Step towards the Solution
Paper: Cutting-Edge Therapies and Novel Strategies for Acute Intermittent Porphyria: Step-by-Step towards the Solution. Miriam Longo, et al. Biomedicines. 2022 Mar;10(3):648. PMC8945550, F1
Possible Homo sapiens genes, matched automatically to the figure's text: AIP, ALAD, HMBS
Possible Mus musculus genes, matched automatically to the figure's text: Aip, Alad, Hmbs

Caption: The heme biosynthetic pathway and AIP pathophysiology. Heme biosynthesis begins in mitochondria with the conversion of glycine and succinyl-CoA to δ-aminolevulinic acid (ALA) through the δ-aminolevulinic acid synthase-1 (ALAS1) enzyme. In the cytoplasm, ALA is metabolized to porphobilinogen (PBG) and then to COPROgen III. The latter is then transported into mitochondria for the synthesis of heme, which in turn downregulates ALAS1. The deficiency of HMBS genes causes a reduction in hepatic heme synthesis, leading to the stopping of its negative feedback on ALAS1. Thereby, the levels of porphyrin precursors (ALA and PBG), mainly in response to precipitating factors, may accumulate in the liver, systemic circulation, and urine, triggering neurological damage.
